INTS4P1 (Homo sapiens): relations recorded in Comparative Toxicogenomics Database

INTS4P1 is affected by Aflatoxin B2 alpha [PMID 30157460]; aflatoxin B1 [PMID 30157460]; valproic acid [PMID 29154799]; xylitol [PMID 32275922].